PPP2R5B (protein phosphatase 2, regulatory subunit B, beta)
Signalling relations curated in SPIKE. Organism: Homo sapiens.

- Member of: PP2A-R (family)
- Interacts with: IER3 (IP) [PMID 16456541]; PPP2CA (IP) [PMID 16456541]